Equation: CoA + H2O = (R)-4'-phosphopantetheine + adenosine 3',5'-bisphosphate + 2 H(+)
Left side:
- CoA [coenzyme A(4−)]: CHEBI:57287; formula C21H32N7O16P3S, charge -4; SMILES CC(C)(COP(=O)([O-])OP(=O)([O-])OC[C@H]1O[C@@H](n2cnc3c(N)ncnc32)[C@H](O)[C@@H]1OP(=O)([O-])[O-])[C@@H](O)C(=O)NCCC(=O)NCCS
- H2O [water]: CHEBI:15377; formula H2O, charge 0; SMILES O
Right side:
- (R)-4'-phosphopantetheine [D-pantetheine 4'-phosphate(2−)]: CHEBI:61723; formula C11H21N2O7PS, charge -2; SMILES CC(C)(COP(=O)([O-])[O-])[C@@H](O)C(=O)NCCC(=O)NCCS
- adenosine 3',5'-bisphosphate [adenosine 3',5'-bismonophosphate(4−)]: CHEBI:58343; formula C10H11N5O10P2, charge -4; SMILES Nc1ncnc2c1ncn2[C@@H]1O[C@H](COP(=O)([O-])[O-])[C@@H](OP(=O)([O-])[O-])[C@H]1O
- 2 x H(+) [hydron]: CHEBI:15378; formula H, charge 1; SMILES [H+]
Reaction SMILES (left to right): CC(C)(COP(=O)([O-])OP(=O)([O-])OC[C@H]1O[C@@H](N2C=NC3=C2N=CN=C3N)[C@H](O)[C@@H]1OP(=O)([O-])[O-])[C@@H](O)C(=O)NCCC(=O)NCCS.[H]O[H]>>CC(C)(COP(=O)([O-])[O-])[C@@H](O)C(=O)NCCC(=O)NCCS.NC1=NC=NC2=C1N=CN2[C@@H]1O[C@H](COP(=O)([O-])[O-])[C@@H](OP(=O)([O-])[O-])[C@H]1O.[H+].[H+]
Status: approved, chemically balanced.

Enzymes curated in Swiss-Prot (13 proteins, 9 organisms):
- Mus musculus (Mouse): Nudt19 (P11930; physiological direction left-to-right; experimental; PMID:16185196, PMID:29378847); Nudt7 (Q99P30; physiological direction left-to-right; experimental; PMID:18799520, PMID:29378847); Nudt8 (Q9CR24; physiological direction left-to-right; experimental; PMID:31004344)
- Saccharomyces cerevisiae (strain ATCC 204508 / S288c) (Baker's yeast): PCD1 (Q12524; physiological direction left-to-right; experimental; PMID:10922370)
- Deinococcus radiodurans (strain ATCC 13939 / DSM 20539 / JCM 16871 / CCUG 27074 / LMG 4051 / NBRC 15346 / NCIMB 9279 / VKM B-1422 / R1): DR_1184 (Q9RV46; by similarity)
- Gallus gallus (Chicken): NUDT19 (Q5ZL13; physiological direction left-to-right; by similarity)
- Homo sapiens (Human): NUDT19 (A8MXV4; physiological direction left-to-right; by similarity); NUDT7 (P0C024; physiological direction left-to-right; by similarity); NUDT8 (Q8WV74; physiological direction left-to-right; by similarity)
- Mus caroli (Ryukyu mouse) (Ricefield mouse): Nudt19 (Q7M0H3; physiological direction left-to-right; by similarity)
- Mus saxicola (Elliot's brown spiny mouse) (Rock-loving mouse): Nudt19 (Q7M0H4; physiological direction left-to-right; by similarity)
- Rattus norvegicus (Rat): Nudt19 (Q6AYD9; physiological direction left-to-right; by similarity)
- Xenopus laevis (African clawed frog): nudt19 (Q5PQ50; physiological direction left-to-right; by similarity)

Literature: PMID:16185196, PMID:10922370, PMID:18678912, PMID:29378847, PMID:18799520, PMID:31004344

Enzyme classification: EC 3.6.1.77, coenzyme A diphosphatase
Gene Ontology function: GO:0010945 coenzyme A diphosphatase activity
Cross-references: Reactome R-HSA-6809354.4; Reactome R-HSA-8938314.2; Reactome R-HSA-9837354.1; MetaCyc RXN-10811; KEGG R10747
Rhea entry RHEA:64988.
